C2b-C4a:N2b+*-*+O4a:C1b-C1b
KEGG reaction class RC00564 (atom-type changes at the reaction centre, the different atoms and the matched atoms)

[Substrate-product pairs]
  3-Oxopropanoate / 3-aci-Nitropropanoate
  Indole-3-acetaldehyde / Indole-3-acetaldehyde oxime

[Reactions]
  3-Oxopropanoate + Nitrite + Hydrogen peroxide <=> 3-aci-Nitropropanoate + Oxygen + H2O (R01609)
  Indole-3-acetaldehyde oxime <=> Indole-3-acetaldehyde (R08606)

[Pathways]
  Tryptophan metabolism (rn00380)
  Metabolic pathways (rn01100)
